Caption: Potential mechanisms of Urolithin A and its analogue mediated chemosensitization of 5FUR colon cancers. 5FUR cells escape 5FU treatment and exhibit increased expression of drug transporters, EMT makers with more invasive properties. Increased expression of drug transporters results in increased drug efflux. UroA/UAS03 in combination with 5FU treatment leads to decrease in drug transporters and results decreased drug efflux and increased intracellular drug concentration. Co-treatments reduce EMT markers. UroA/UAS03 mediate chemosensitization through FOXM1-FOXO3 dependent pathway, where co-treatment leads to increase in FOXO3 and decrease FOXM1 expression.
Paper: Microbial metabolite restricts 5-fluorouracil-resistant colonic tumor progression by sensitizing drug transporters via regulation of FOXO3-FOXM1 axis. Sweta Ghosh, et al. Theranostics. 2022;12(12):5574-5595. PMC9330515, F9
Pathway figure: Microbial metabolite restricts 5-fluorouracil-resistant colonic tumor progression by sensitizing drug transporters via regulation of FOXO3-FOXM1 axis
